Text mining of the figure suggests these Homo sapiens genes: SCFV, CD28, CD34, CDC42, JUN, GATA3

Caption: Structure of CAR receptors and the downstream intracellular signaling pathways triggered upon their activation in CAR T cells. Each CAR in CAR T lymphocytes is composed of distinct regions that together allow T cells to recognize and attack tumor cells more effectively. At the forefront of the CAR structure is the antigen-recognition domain, typically a single-chain variable fragment (scFv) derived from a monoclonal antibody. The scFv consists of heavy and light antibody chains which are joined by a flexible linker to preserve structure and antigen-binding capability. Located directly beneath the scFv is the hinge or spacer region, which grants the receptor flexibility and spatial reach, optimizing engagement between the CAR T cell and the tumor cell. The transmembrane domain acts as an anchor, embedding the CAR into the T-cell membrane. At the core of the CAR’s functionality lies the intracellular signaling domain, which drives T-cell activation upon antigen engagement. Central to this is the CD3ζ chain, which contains immunoreceptor tyrosine-based activation motifs (ITAMs) necessary for initiating intracellular signaling cascades. To date, researchers have developed four generations of CAR receptors in the generation of CAR T lymphocytes. The first-generation CARs included only the basic components (scFv, hinge, transmembrane, and CD3ζ) but lacked co-stimulatory domains. To address this shortcoming, second-generation CARs were developed by integrating one co-stimulatory domain, such as CD28 or 4-1BB (CD137), in addition to the CD3ζ chain. The third-generation CARs incorporated two co-stimulatory domains, commonly CD28 and 4-1BB, alongside CD3ζ. The fourth and most advanced generation of CARs, known as TRUCKs (T cells Redirected for Universal Cytokine-mediated Killing), are engineered to express immune-stimulating molecules such as the pro-inflammatory cytokine IL-12. These engineered cytokines allow CAR T cells not only to kill cancer cells directly but also to modulate the tumor microenvironment. Engagement of CAR receptor initiates a complex intracellular signaling cascade which activates multiple pathways in CAR T cells. Phosphoinositide 3-kinase (PI3K) generates PIP3 and activates AKT, which promotes survival and regulates metabolism of activated CAR T cells. Concurrently, DAG, produced by PLC-γ1-mediated hydrolysis of PIP2, activates Protein Kinase C (PKC), particularly PKC-θ, which is essential for NF-κB activation. DAG also facilitates activation of the Ras–MAPK pathway, including Ras, ERK, and JNK, which phosphorylate and activate transcription factor AP-1, composed of c-Fos and Jun. CDC42, a Rho-family GTPase, modulates actin cytoskeletal rearrangement and contributes to p38 MAPK activation. These signaling modules collectively lead to the activation of key transcription factors including NFAT, NF-κB, and AP-1, which orchestrate gene expression programs governing T cell proliferation and differentiation. Lineage-specific transcription factors such as T-bet and GATA3 are subsequently induced, directing differentiation of Th1 and Th2, respectively
Paper: Effects of Mesenchymal Stem Cells on Functions of Chimeric Antigen Receptor-Expressing T Lymphocytes and Natural Killer Cells. Vladislav Volarevic, et al. Cells. 2025 Jul;14(13). PMC12249293, F1
Pathway figure: Structure of CAR receptors and the downstream intracellular signaling pathways triggered upon their activation in CAR T cells
